GBX2 (gastrulation brain homeobox 2)
Homo sapiens, CollecTRI

Content: signed transcription factor to target gene interactions collected from curated and text-mined resources

Repressed targets (1):
- OTX2 (orthodenticle homeobox 2): GEREDB; PMID 17060451

Targets with no sign in the literature, counted as activated by default (8):
- BMP4 (bone morphogenetic protein 4): ExTRI; PMID 10942599
- EEF1A1 (eukaryotic translation elongation factor 1 alpha 1): ExTRI; PMID 23144817
- FGF8 (fibroblast growth factor 8): ExTRI, GEREDB; PMID 11124114, 15790971, 19603509, 23933069
- GBX2 (gastrulation brain homeobox 2): ExTRI; PMID 11124114
- HMGB1 (high mobility group box 1): ExTRI; PMID 10942599
- IL6 (interleukin 6): CytReg, ExTRI, TRRUST; PMID 10690529
- LMO3 (LIM domain only 3): ExTRI; PMID 23136391
- WNT1 (Wnt family member 1): ExTRI, GEREDB; PMID 11124114, 15790971
